TMEM53 (Homo sapiens): relations recorded in Comparative Toxicogenomics Database
Pathway Commons computed the links between genes from records about chemicals. Many just mean that two genes share a chemical or a treatment in the cited papers.

TMEM53 has its expression controlled by NOG [PMID 27188386]; PPARA [PMID 16197558]; PPARG [PMID 16197558].
TMEM53 is affected by 2-palmitoylglycerol [PMID 37199045]; Clofop [PMID 16197558]; N(alpha)-methyl-L-tryptophan [PMID 31054353]; Selenium [PMID 19244175]; aflatoxin B1 [PMID 22100608]; benzo[a]pyrene [PMID 32234424]; butanal [PMID 26079696]; ciglitazone [PMID 16197558]; cisplatin [PMID 27392435]; cyclosporin A [PMID 20106945]; dorsomorphin [PMID 27188386]; doxorubicin [PMID 29803840]; isotretinoin [PMID 20436886]; niclosamide [PMID 31398420, 36318118]; pentanal [PMID 26079696]; urethane [PMID 28818685]; valproic acid [PMID 21427059, 23179753, 26272509, 27188386, 28001369, 29154799].